Caption: Showing the role of the vascular endothelial growth factor receptor (VEGFR) pathway in lung cancer. Protein kinase B (Akt), phosphoinositide 3-kinases (PI3K), (PLC), phospholipase C (PLC), protein kinase C (PKC), Phospholipase A2 (PLA2), extracellular-signal-regulated kinase (ERK), and endothelial nitric oxide synthase (eNOS).
Paper: Signaling Pathway Inhibitors, miRNA, and Nanocarrier-Based Pharmacotherapeutics for the Treatment of Lung Cancer: A Review. Shadab Md, et al. Pharmaceutics. 2021 Dec;13(12):2120. PMC8708027, F2
Pathway figure: Signaling Pathway Inhibitors, miRNA, and Nanocarrier-Based Pharmacotherapeutics for the Treatment of Lung Cancer: A Review
